Pathway: L-valine biosynthesis
Organism: Prochlorococcus marinus (strain MIT 9303)

Class: Amino-acid biosynthesis

Sub-pathway: L-valine from pyruvate
Step 2 of 4: Ketol-acid reductoisomerase (NADP(+)), gene ilvC (P9303_20051), UniProt A2CB87, EC 1.1.1.86
  (2R)-2,3-dihydroxy-3-methylbutanoate + NADP(+) = (2S)-2-acetolactate + NADPH + H(+) [RHEA:22068]
  (2R,3R)-2,3-dihydroxy-3-methylpentanoate + NADP(+) = (S)-2-ethyl-2-hydroxy-3-oxobutanoate + NADPH + H(+) [RHEA:13493]
  Cofactors: Mg(2+)
  Evidence for the pathway: by sequence model
Step 3 of 4: Dihydroxy-acid dehydratase, gene ilvD (P9303_16921), UniProt A2CAC6, EC 4.2.1.9
  (2R)-2,3-dihydroxy-3-methylbutanoate => 3-methyl-2-oxobutanoate + H2O [RHEA:24809]
  (2R,3R)-2,3-dihydroxy-3-methylpentanoate => (S)-3-methyl-2-oxopentanoate + H2O [RHEA:27694]
  Cofactors: [2Fe-2S] cluster, Mg(2+)
  Evidence for the pathway: by sequence model
